growth factor egfr family
Organism: Homo sapiens
Source: ICELLNET, functional category of intercellular communication
Parent category: receptor

Members (4):
EGFR, ERBB2, ERBB3, ERBB4